Ligand: Mag
Organism: Mus musculus
Protein name: Myelin-associated glycoprotein

Receptors in cell-cell communication lists:
1. Mag (Myelin-associated glycoprotein): listed by Baccin 2020, CellChatDB v2, NicheNet v1; MAG signalling; cell-cell contact; KEGG: mmu04514; membrane ligand; curators' verdict: correct
2. Rtn4r (Reticulon-4 receptor): listed by ConnectomeDB2025, NicheNet v1; inferred from the human pair; predicted; PMID 12160746, 15673660
3. Lingo1 (Leucine-rich repeat and immunoglobulin-like domain-containing nogo receptor-interacting protein 1): listed by NicheNet v1; predicted
4. Ngfr (Tumor necrosis factor receptor superfamily member 16): listed by NicheNet v1; predicted
5. Ntrk2 (BDNF/NT-3 growth factors receptor): listed by NicheNet v1; predicted
6. Rtn4rl2 (Reticulon-4 receptor-like 2): listed by ConnectomeDB2025; inferred from the human pair; PMID 15673660